RNA polymerase I-specific transcription initiation factor RRN3
KEGG ortholog K15216
Symbol: RRN3, TIFIA

Functional classification:
* KEGG Orthology (KO) > Brite Hierarchies > Protein families: genetic information processing > Transcription machinery
* Transcription machinery > Eukaryotic type > RNA polymerase I system > Other transcription-related factors > Transcription initiation factors

Genes in model organisms:
* Homo sapiens (human): RRN3
* Mus musculus (house mouse): Rrn3
* Drosophila melanogaster (fruit fly): Tif-IA
* Caenorhabditis elegans (nematode): tif-1A
* Saccharomyces cerevisiae (budding yeast): RRN3
* Arabidopsis thaliana (thale cress): AT1G30590, AT2G34750, AT2G39240
* Rattus norvegicus (rat): Rrn3
* Danio rerio (zebrafish): rrn3
* Schizosaccharomyces pombe (fission yeast): rrn3
* Oryza sativa japonica (Japanese rice): 4341897

References:
* Moorefield B et al. RNA polymerase I transcription factor Rrn3 is functionally conserved between yeast and human. Proc Natl Acad Sci U S A 97:4724-9 (2000) doi:10.1073/pnas.080063997
